BioModels BIOMD0000000158: Zatorsky2006_p53_Model2

Organism: Homo sapiens
Publication: PMID 16773083
Annotated as: KEGG hsa04115, GO:0030330

The model reproduces time profile of p53 and Mdm2 as depicted in Fig 6B of the paper for Model 2. Results obtained using MathSBML.

Compartments: cell (size 1) BTO:0000093

Species
- p53: symbol x; initial 0.28; UniProt P04637 TP53
- Mdm2: symbol y; initial 0.73; UniProt Q00987 MDM2
- precursor Mdm2: symbol y0; initial 0

Reactions
1. p53 production: (nothing) => p53
   rate = compartment * fx * psi
   GO:0006412
2. Mdm2 independent p53 degradation: p53 => (nothing)
   rate = compartment * alpha_x * x
   GO:0042176
3. Mdm2 dependent p53 degradation: p53 => (nothing)
   modifier: Mdm2 (raises the rate)
   rate = compartment * alpha_xy * y * x
   GO:0042176
4. p53 dependent Mdm2 precursor production: (nothing) => precursor Mdm2
   modifier: p53 (raises the rate)
   rate = compartment * beta_y * x * psi
   GO:0006351
5. Mdm2 synthesis from precursor: precursor Mdm2 => Mdm2
   rate = compartment * alpha_0 * y0
   GO:0006412
6. Mdm2 degradation: Mdm2 => (nothing)
   rate = compartment * alpha_y * y
   GO:0044257

Rules and equations
- fx = beta_x * flag1 + beta_x / M * flag2 + flag3 * beta_x / M * (1 + (M - 1) * (x - xmin) / (xmax - xmin))

Parameters
beta_x = 2.55; psi = 1; alpha_x = 0; alpha_xy = 3.15; beta_y = 0.85; alpha_y = 0.6; alpha_0 = 55; flag1 = 0; flag2 = 0; flag3 = 1; M = 34; xmax = 0.92
xmin = 0.12

Events
- event_0000001: when x >= xmax, set flag1 = 1, flag2 = 0, flag3 = 0
- event_0000002: when x < xmax, set flag1 = 0, flag2 = 0, flag3 = 1